A human disease entry

Genes:
- ELOVL1 (ELOVL fatty acid elongase 1)

Pathways:
- Fatty acid elongation (hsa00062)
- Cornified envelope formation (hsa04382)

Networks:
- Cornified envelope formation (nt06545)

Name of this disease: Ichthyotic keratoderma, spasticity, hypomyelination, and dysmorphic facial features
KEGG disease H02675
Category: Congenital malformation

Ichthyotic keratoderma, spasticity, hypomyelination, and dysmorphic features (IKSHD) is a rare neurological disorder caused by mutations in ELOVL1. ELOVL1 catalyzes fatty acid elongation to produce very long-chain fatty acids, most of which are components of sphingolipids such as ceramides and sphingomyelins.

Classification:
- Human diseases in ICD-11 classification > 20 Developmental anomalies > Multiple developmental anomalies or syndromes > LD27  Syndromes with skin or mucosal anomalies as a major feature
- Pathway-based classification of diseases > Cellular process > nt06545  Cornified envelope formation

Cross-references:
- ICD-11: LD27.2
- OMIM: 618527

References:
- Kutkowska-Kazmierczak A et al. Dominant ELOVL1 mutation causes neurological disorder with ichthyotic keratoderma, spasticity, hypomyelination and dysmorphic features. J Med Genet 55:408-414 (2018) doi:10.1136/jmedgenet-2017-105172
- Takahashi T et al. Hypomyelinating spastic dyskinesia and ichthyosis caused by a homozygous splice site mutation leading to exon skipping in ELOVL1. Brain Dev 44:391-400 (2022) doi:10.1016/j.braindev.2022.03.003
